# Octopine + H2O + Acceptor <=> L-Arginine + Pyruvate + Reduced acceptor
KEGG reaction R12707

[Equation]
Octopine + H2O + Acceptor <=> L-Arginine + Pyruvate + Reduced acceptor

[Compounds]
* H2O (C00001, H2O)
* Pyruvate (C00022, C3H4O3)
* Acceptor (C00028)
* Reduced acceptor (C00030)
* L-Arginine (C00062, C6H14N4O2)
* Octopine (C04137, C9H18N4O4)

[Substrate-product pairs]
* L-Arginine / Octopine (RC00283)

[Pathways]
* Arginine and proline metabolism (map00330)
* Metabolic pathways (map01100)

[Orthologs]
* octopine oxidase subunit A (ooxA, K24954)
* octopine oxidase subunit B (ooxB, K24955)

[Comment]
* octopine oxidase
